Pathway figure: Activation of NFKB during L
Paper: Control of Host Cell Phosphorylation by Legionella Pneumophila. Eva Haenssler, et al. Front Microbiol. 2011;2:64. PMC3128975, F3
Possible Homo sapiens genes, matched automatically to the figure's text: CHUK, NFKB1, IKBKB, IKBKG

Caption: Activation of NF-κB during L. pneumophila infection. In addition to PRR mediated activation, Icm/Dot translocated substrates induce NF-κB by multiple mechanisms. During induction of the NF-κB pathway, the inhibitor IκB is phosphorylated by IKK and degraded, leading to nuclear translocation of the transcription factor (Hayden and Ghosh, ). Five Dot/Icm translocated substrates are known to target this pathway by inhibiting host translation (Fontana et al., ). This inhibition of translation interferes with the synthesis of the unstable inhibitor IκB and frees NF-κB subunits to translocate into the nucleus (Hayden and Ghosh, ; Fontana et al., ). The Ser/Thr kinase LegK1 has the ability to act directly on the NF-κB pathway by phosphorylating IκB (Ge et al., ), resulting in its degradation. The translocated protein LnaB activates NF-κB by an as yet unknown mechanism (Losick et al., ).
